Candidate Homo sapiens genes, from OCR of the figure and alias matching: LBP, CD14, TIRAP, IK

Caption: Toll-like Receptor signalling canonical pathway. Toll-like Receptor signalling canonical pathway attained by IPA obtained from 4 hours post-stimulation data. Up- and down-regulated genes in red and green, respectively. Experiments were carried out in triplicates.
Paper: Unique genome-wide transcriptome profiles of chicken macrophages exposed to Salmonella-derived endotoxin. Ceren Ciraci , et al. BMC Genomics. 2010;11:545-545. PMC3091694, Figure 6
Pathway figure: Toll-like Receptor signalling canonical pathway
